SynGO synapse annotation of Ube3b
Organism: Mus musculus
Type: Gene Ontology causal activity model
Rationale: Figure 1D: Ube3b is enriched in PSD and crude synaptic membrane biochemical fractions, similar to PSD95 (DLG4), prepared from cerebral cortices from 6- to 7-week-old mice. Fig. 3: Ube3b knockout leads to increased density and altered spine morphology in hippocampal neurons. Necks of spines in Ube3b KO hippocampal neurons were longer (Fig. 3c, g and Table S1L), and spine heads wider as compared with control (Fig. 3c, h and Table S1M). Fig. 4: Ube3b knockout leads to an increase in the number of functional excitatory synapses in hippocampal neurons. Fig. 6: Proteomic screen identifies Ppp3cc as a Ube3b substrate. Ppp3cc overexpression phenocopies Ube3b cKO in spine formation in vivo.. Experimental description: "Next, we studied subcellular distribution of Ube3b in biochemically fractionated cerebral cortices from 6- to 7-week-old mice (Fig. 1d)."
Gene products: Ube3b

Annotated activities:
1. activity of Ube3b [PMID 32249816]
   part of: regulation of postsynapse assembly (occurs in glutamatergic synapse (part of hippocampal formation)) [PMID 32249816]
2. activity of Ube3b [PMID 32249816]
   part of: regulation of postsynapse assembly (occurs in glutamatergic synapse (part of cerebral cortex)) [PMID 32249816]